Network pharmacology of bioactives from Sorghum bicolor with targets related to diabetes mellitus
Network pharmacology of bioactives from Sorghum bicolor with targets related to diabetes mellitus. Ki Kwang Oh, et al. PLoS One. 2020;15(12):e0240873. PMC7774932, F8

. Interaction among 6 genes on PPAR signaling pathway.

Text mining of the figure suggests these Homo sapiens genes: PPARD, PPARG, FABP4, FABP3, PPARA, NR1H3
